Sphingolipid biosynthesis pathway
Childhood amyotrophic lateral sclerosis caused by excess sphingolipid synthesis. Payam Mohassel, et al. Nat Med. ;27(7):1197-1204. PMC9309980, F1

Serine palmitoyltransferase (SPT) catalyses the first and rate-limiting step in sphingolipid biosynthesis. The most abundant acyl-CoA used by SPT is palmitoyl-CoA, which after condensation with L-serine results in an 18-carbon long-chain base, 3-dehydrosphinganine. 3-dehydrosphinganine is rapidly reduced by 3-dehydrosphinganine reductase (KDSR) to form dihydrosphingosine (sphinganine). Sphinganine is acylated by a variety of ceramide synthases (CerS) to form dihydroceramides, which can be converted to ceramides by sphingolipid desaturase (DEGS). Many complex sphingolipids can be synthesized from a ceramide backbone. However, the only true exit from the pathway depends on activity of sphingosine kinase (SK) and sphingosine-1-phosphate aldolase (SGPL) to form phosphoethanolamine. SGPP = sphingosine-1-phosphate phosphatase.
